Ortholog: 2-polyprenylphenol 6-hydroxylase
KEGG ortholog K18800
Symbol: ubiI
EC: 1.14.13.240

Reactions catalysed
* 2-Octaprenylphenol + Oxygen + NADPH + H+ <=> 2-Octaprenyl-6-hydroxyphenol + NADP+ + H2O (R04987)
* 2-Polyprenylphenol + NADPH + H+ + Oxygen <=> 2-Polyprenyl-6-hydroxyphenol + NADP+ + H2O (R08768)

Pathways
* Ubiquinone and other terpenoid-quinone biosynthesis (map00130)
* Metabolic pathways (map01100)
* Biosynthesis of secondary metabolites (map01110)
* Biosynthesis of cofactors (map01240)

Modules
* Ubiquinone biosynthesis, prokaryotes, chorismate (+ polyprenyl-PP) => ubiquinol (M00117)

Functional classification
* Enzymes > 1. Oxidoreductases > 1.14  Acting on paired donors, with incorporation or reduction of molecular oxygen > 1.14.13  With NADH or NADPH as one donor, and incorporation of one atom of oxygen into the other donor > 1.14.13.240  2-polyprenylphenol 6-hydroxylase

Genes in model organisms
* Escherichia coli K-12 MG1655: ubiI
* Pseudomonas aeruginosa PAO1: PA5221

Cross-references
* COG: COG0654
* GO: 0019168

References
* Hajj Chehade M et al. ubiI, a new gene in Escherichia coli coenzyme Q biosynthesis, is involved in aerobic C5-hydroxylation. J Biol Chem 288:20085-92 (2013) doi:10.1074/jbc.M113.480368
